Relations between molecules in a Homo sapiens pathway from NCI Pathway Interaction Database (part 3 of 3).
The pairs below are inferred automatically from reactions and complexes. Any citations are for those, not for the pair itself.

Each of PIK3CG, PIK3R6 changes the state of ABI1 [PMID 1374684, 1381348, 1652056, 2466336, 2833705, 7543144 and 163 more]; ABI2, WASF1 [PMID 1374684, 1381348, 1652056, 2466336, 2833705, 7543144 and 151 more]; ADAP1 [PMID 1652056, 7982920, 8052307, 9029085, 9307042, 9593664 and 24 more]; AKT1 [PMID 1374684, 1381348, 1652056, 2466336, 2833705, 7543144 and 185 more]; AKT2 [PMID 1374684, 1381348, 1652056, 2466336, 2833705, 7543144 and 149 more]; AKT3 [PMID 1374684, 1381348, 1652056, 2466336, 2833705, 7543144 and 144 more]; APC, ARHGEF4 [PMID 1652056, 7982920, 8052307, 9029085, 9307042, 9593664 and 24 more]; ARAP3 [PMID 1652056, 7982920, 8052307, 9029085, 9307042, 9593664 and 24 more]; ARF6 [PMID 1652056, 7982920, 8052307, 9029085, 9307042, 9593664 and 27 more]; BRK1, CYFIP2, NCKAP1, WASF2 [PMID 1374684, 1381348, 1652056, 2466336, 2833705, 7543144 and 159 more]; BTK [PMID 1374684, 1381348, 1652056, 2466336, 2833705, 7543144 and 159 more]; CYTH1 [PMID 1652056, 7982920, 8052307, 9029085, 9072969, 9307042 and 25 more]; CYTH2 [PMID 1652056, 7982920, 8052307, 9029085, 9072969, 9307042 and 27 more]; CYTH3 [PMID 1652056, 7982920, 8052307, 9029085, 9072969, 9307042 and 28 more]; DOK1 [PMID 1652056, 7982920, 8052307, 9029085, 9307042, 9593664 and 25 more]; EPS8 [PMID 1652056, 7982920, 8052307, 9029085, 9307042, 9593664 and 29 more]; GAB1 [PMID 1374684, 1381348, 1652056, 2466336, 2833705, 7543144 and 147 more]; GSN [PMID 1652056, 7982920, 8052307, 8744948, 9029085, 9307042 and 24 more]; HRAS [PMID 1549362, 1652056, 2116237, 2121370, 2833817, 7637787 and 55 more]; ITK [PMID 1374684, 1381348, 1652056, 2466336, 2833705, 7543144 and 147 more]; MTOR [PMID 1652056, 7982920, 8052307, 9029085, 9307042, 9593664 and 27 more]; PDPK1 [PMID 1374684, 1381348, 1652056, 2466336, 2833705, 7543144 and 146 more]; PIK3CA [PMID 1652056, 7982920, 8052307, 9029085, 9307042, 9593664 and 23 more]; RAC1 [PMID 1374684, 1381348, 1652056, 2466336, 2833705, 7543144 and 194 more]; SGK1 [PMID 1652056, 7982920, 8052307, 9029085, 9307042, 9593664 and 25 more]; SOS1 [PMID 1374684, 1381348, 1652056, 2466336, 2833705, 7543144 and 167 more]; VAV2 [PMID 1374684, 1381348, 1652056, 2466336, 2833705, 7543144 and 155 more].
Each of PLCB1, PLCB2, PLCB3 changes the state of ARFGAP1 [PMID 1319997, 1708307, 2558572, 3144974, 8125934, 8316840 and 21 more]; CALM1, CALM2, CALM3 [PMID 1319997, 1708307, 2558572, 3144974, 8125934, 8316840 and 23 more]; CHN2 [PMID 1319997, 1708307, 2558572, 3144974, 8125934, 8316840 and 21 more]; HRAS [PMID 1319997, 1379346, 1708307, 2558572, 3144974, 7637786 and 51 more]; KRAS [PMID 1319997, 1708307, 2558572, 3144974, 8125934, 8316840 and 23 more]; NFATC2 [PMID 1319997, 1708307, 2558572, 3144974, 8125934, 8316840 and 21 more]; NRAS [PMID 1319997, 1379346, 1708307, 2558572, 3144974, 8125934 and 31 more]; PRKCA [PMID 1319997, 1333955, 1374290, 1376928, 1599430, 1644792 and 68 more]; PRKCB [PMID 1319997, 1333955, 1374290, 1376928, 1599430, 1644792 and 60 more]; PRKCD [PMID 1319997, 1333955, 1374290, 1376928, 1599430, 1644792 and 69 more]; PRKCE [PMID 1319997, 1333955, 1374290, 1376928, 1599430, 1644792 and 60 more]; PRKCG [PMID 1319997, 1333955, 1374290, 1376928, 1599430, 1644792 and 51 more]; PRKCH [PMID 1319997, 1333955, 1374290, 1376928, 1599430, 1644792 and 48 more]; PRKCQ [PMID 1319997, 1333955, 1374290, 1376928, 1599430, 1644792 and 62 more]; PRRT2 [PMID 1319997, 1708307, 2558572, 3144974, 8125934, 8316840 and 22 more]; RASGRP1 [PMID 1319997, 1333955, 1374290, 1376928, 1599430, 1644792 and 63 more]; RASGRP2 [PMID 1319997, 1333955, 1374290, 1376928, 1599430, 1644792 and 57 more]; RRAS [PMID 1319997, 1708307, 2558572, 3144974, 8125934, 8316840 and 29 more]; TRPC3 [PMID 1319997, 1333955, 1374290, 1376928, 1599430, 1644792 and 58 more].
PLCG1 changes the state of ARFGAP1 [PMID 1319997, 1708307, 2558572, 3144974, 8125934, 8316840 and 23 more]; CALM1, CALM2, CALM3 [PMID 1319997, 1708307, 2558572, 3144974, 8125934, 8316840 and 25 more]; CHN2 [PMID 1319997, 1708307, 2558572, 3144974, 8125934, 8316840 and 23 more]; HRAS [PMID 1319997, 1379346, 1708307, 2558572, 3144974, 7637786 and 53 more]; KRAS [PMID 1319997, 1708307, 2558572, 3144974, 8125934, 8316840 and 25 more]; NFATC2 [PMID 1319997, 1708307, 2558572, 3144974, 8125934, 8316840 and 23 more]; NRAS [PMID 1319997, 1379346, 1708307, 2558572, 3144974, 8125934 and 33 more]; PRKCA [PMID 1319997, 1333955, 1644792, 1708307, 2550068, 2558572 and 62 more]; PRKCB [PMID 1319997, 1333955, 1644792, 1708307, 2550068, 2558572 and 54 more]; PRKCD [PMID 1319997, 1333955, 1644792, 1708307, 2550068, 2558572 and 63 more]; PRKCE [PMID 1319997, 1333955, 1644792, 1708307, 2550068, 2558572 and 54 more]; PRKCG [PMID 1319997, 1333955, 1644792, 1708307, 2550068, 2558572 and 45 more]; PRKCH [PMID 1319997, 1333955, 1644792, 1708307, 2550068, 2558572 and 42 more]; PRKCQ [PMID 1319997, 1333955, 1644792, 1708307, 2550068, 2558572 and 56 more]; PRRT2 [PMID 1319997, 1708307, 2558572, 3144974, 8125934, 8316840 and 24 more]; RASGRP1 [PMID 1319997, 1333955, 1644792, 1708307, 2550068, 2558572 and 57 more]; RASGRP2 [PMID 1319997, 1333955, 1644792, 1708307, 2550068, 2558572 and 51 more]; RRAS [PMID 1319997, 1708307, 2558572, 3144974, 8125934, 8316840 and 31 more]; TRPC3 [PMID 1319997, 1333955, 1644792, 1708307, 2550068, 2558572 and 52 more].
PLCG2 changes the state of ARFGAP1 [PMID 1319997, 1708307, 2558572, 3144974, 8125934, 8316840 and 21 more]; CALM1, CALM2, CALM3 [PMID 1319997, 1708307, 2558572, 3144974, 8125934, 8316840 and 23 more]; CHN2 [PMID 1319997, 1708307, 2558572, 3144974, 8125934, 8316840 and 21 more]; HRAS [PMID 1319997, 1379346, 1708307, 2558572, 3144974, 7637786 and 51 more]; KRAS [PMID 1319997, 1708307, 2558572, 3144974, 8125934, 8316840 and 23 more]; NFATC2 [PMID 1319997, 1708307, 2558572, 3144974, 8125934, 8316840 and 21 more]; NRAS [PMID 1319997, 1379346, 1708307, 2558572, 3144974, 8125934 and 31 more]; PRKCA [PMID 1319997, 1333955, 1334462, 1374290, 1376928, 1599430 and 71 more]; PRKCB [PMID 1319997, 1333955, 1334462, 1374290, 1376928, 1599430 and 63 more]; PRKCD [PMID 1319997, 1333955, 1334462, 1374290, 1376928, 1599430 and 72 more]; PRKCE [PMID 1319997, 1333955, 1334462, 1374290, 1376928, 1599430 and 63 more]; PRKCG [PMID 1319997, 1333955, 1374290, 1376928, 1599430, 1644792 and 51 more]; PRKCH [PMID 1319997, 1333955, 1374290, 1376928, 1599430, 1644792 and 48 more]; PRKCQ [PMID 1319997, 1333955, 1334462, 1374290, 1376928, 1599430 and 65 more]; PRRT2 [PMID 1319997, 1708307, 2558572, 3144974, 8125934, 8316840 and 22 more]; RASGRP1 [PMID 1319997, 1333955, 1334462, 1374290, 1376928, 1599430 and 66 more]; RASGRP2 [PMID 1319997, 1333955, 1334462, 1374290, 1376928, 1599430 and 60 more]; RRAS [PMID 1319997, 1708307, 2558572, 3144974, 8125934, 8316840 and 29 more]; TRPC3 [PMID 1319997, 1333955, 1334462, 1374290, 1376928, 1599430 and 61 more].
PPP2CA changes the state of ARRB1, ARRB2 [PMID 11278485]; CXCL8 [PMID 11278485, 22205926].
PPP2R1A changes the state of ARRB1, ARRB2, CXCL8 [PMID 11278485].
PRKCA changes the state of PLD2 [PMID 12446727, 15979581, 16873675].
Each of PRKCB, PRKCG changes the state of PLD2 [PMID 12446727, 16873675].
PRKCQ changes the state of PRKCA [PMID 1883394, 8125934, 8486706, 8903320, 9296496, 9398617 and 21 more]; PRKCB [PMID 1883394, 8125934, 8903320, 9296496, 9846481, 10327068 and 16 more]; PRKCG [PMID 1883394, 8125934, 9296496, 9846481, 10677043, 11287959 and 12 more].
Each of RAB11A, RAB7A changes the state of CXCL8, CXCR2 [PMID 12411301].
RAB5A changes the state of ARRB1, ARRB2, CXCL8 [PMID 8702597, 9726994, 10196223, 10347185, 10623425, 12411301 and 3 more]; CXCR2 [PMID 8702597, 9726994, 10196223, 10623425, 12411301, 12626541 and 2 more].
SOS1 changes the state of ABI1, BRK1, CYFIP2, NCKAP1, WASF2 [PMID 1374684, 1381348, 1652056, 2466336, 2833705, 7543144 and 159 more]; ABI2, WASF1 [PMID 1374684, 1381348, 1652056, 2466336, 2833705, 7543144 and 151 more]; ADAP1 [PMID 1652056, 7982920, 8052307, 9029085, 9307042, 9593664 and 24 more]; AKT1 [PMID 1374684, 1381348, 1652056, 2466336, 2833705, 7543144 and 193 more]; AKT2 [PMID 1374684, 1381348, 1652056, 2466336, 2833705, 7543144 and 149 more]; AKT3 [PMID 1374684, 1381348, 1652056, 2466336, 2833705, 7543144 and 144 more]; APC, ARHGEF4 [PMID 1652056, 7982920, 8052307, 9029085, 9307042, 9593664 and 24 more]; ARAP3 [PMID 1652056, 7982920, 8052307, 9029085, 9307042, 9593664 and 24 more]; ARF6 [PMID 1652056, 7982920, 8052307, 9029085, 9307042, 9593664 and 27 more]; BTK [PMID 1374684, 1381348, 1652056, 2466336, 2833705, 7518558 and 152 more]; CYTH1 [PMID 1652056, 7982920, 8052307, 9029085, 9072969, 9307042 and 25 more]; CYTH2 [PMID 1652056, 7982920, 8052307, 9029085, 9072969, 9307042 and 27 more]; CYTH3 [PMID 1652056, 7982920, 8052307, 9029085, 9072969, 9307042 and 28 more]; DOK1 [PMID 1652056, 7982920, 8052307, 9029085, 9307042, 9593664 and 26 more]; GAB1 [PMID 1374684, 1381348, 1652056, 2466336, 2833705, 7543144 and 147 more]; GSN [PMID 1652056, 7982920, 8052307, 8744948, 9029085, 9307042 and 24 more]; HRAS [PMID 1371879, 1377053, 1379346, 1460037, 1532814, 1549362 and 261 more]; ITK [PMID 1652056, 7518558, 7982920, 8052307, 8629002, 8630736 and 29 more]; MTOR [PMID 1614535, 1652056, 7982920, 8052307, 9029085, 9307042 and 30 more]; PDPK1 [PMID 1374684, 1381348, 1652056, 2466336, 2833705, 7543144 and 146 more]; PIK3CA [PMID 1375946, 1381348, 1652056, 1718989, 7499247, 7513258 and 55 more]; RAC1 [PMID 1374684, 1381348, 1652056, 2466336, 2833705, 7479768 and 369 more]; SGK1 [PMID 1652056, 7982920, 8052307, 9029085, 9307042, 9593664 and 25 more]; VAV2 [PMID 1374684, 1381348, 1652056, 2466336, 2833705, 7543144 and 145 more].
SRC changes the state of ABI1 [PMID 1374684, 1381348, 1652056, 2466336, 2833705, 7543144 and 163 more]; ABI2 [PMID 1374684, 1381348, 1652056, 2466336, 2833705, 7543144 and 151 more]; ADAP1 [PMID 1652056, 7982920, 8052307, 9029085, 9307042, 9593664 and 24 more]; AKT1 [PMID 1374684, 1381348, 1652056, 2466336, 2833705, 7543144 and 192 more]; AKT2 [PMID 1374684, 1381348, 1652056, 2466336, 2833705, 7543144 and 152 more]; AKT3 [PMID 1374684, 1381348, 1652056, 2466336, 2833705, 7543144 and 147 more]; APC [PMID 1652056, 7982920, 8052307, 9029085, 9307042, 9593664 and 24 more]; ARAP3 [PMID 1652056, 7982920, 8052307, 9029085, 9307042, 9593664 and 24 more]; ARF6 [PMID 1652056, 7982920, 8052307, 9029085, 9307042, 9417041 and 39 more]; ARFGAP1 [PMID 1708307, 8125934, 8316840, 8903320, 9115251, 9388229 and 14 more]; ARHGEF4 [PMID 1652056, 7982920, 8052307, 9029085, 9307042, 9593664 and 25 more]; BRK1, CYFIP2, NCKAP1, WASF2 [PMID 1374684, 1381348, 1652056, 2466336, 2833705, 7543144 and 159 more]; BTK [PMID 1374684, 1381348, 1652056, 2466336, 2833705, 7543144 and 159 more]; CALM1, CALM2, CALM3 [PMID 1708307, 8125934, 8316840, 8639568, 8903320, 9115251 and 21 more]; CHN2 [PMID 1708307, 8125934, 8316840, 8903320, 9115251, 9398617 and 15 more]; CYTH1 [PMID 1652056, 7982920, 8052307, 9029085, 9072969, 9307042 and 25 more]; CYTH2 [PMID 1652056, 7982920, 8052307, 9029085, 9072969, 9307042 and 27 more]; CYTH3 [PMID 1652056, 7982920, 8052307, 9029085, 9072969, 9307042 and 28 more]; DOK1 [PMID 1652056, 7982920, 8052307, 9029085, 9307042, 9593664 and 47 more]; EPS8 [PMID 1652056, 7982920, 8052307, 9029085, 9307042, 9593664 and 52 more]; GAB1 [PMID 1374684, 1381348, 1652056, 2466336, 2833705, 7543144 and 202 more]; GSN [PMID 1652056, 7982920, 8052307, 8744948, 9029085, 9307042 and 27 more]; HRAS [PMID 1379346, 1549362, 1604323, 1652056, 1708307, 2116237 and 169 more]; ITK [PMID 1374684, 1381348, 1652056, 2466336, 2833705, 7543144 and 147 more]; KRAS [PMID 1604323, 1708307, 7542586, 7898932, 8125934, 8223433 and 82 more]; MTOR [PMID 1652056, 7982920, 8052307, 9029085, 9307042, 9593664 and 27 more]; NFATC2 [PMID 1708307, 8125934, 8316840, 8903320, 9115251, 9398617 and 14 more]; NRAS [PMID 1379346, 1604323, 1708307, 7542586, 7898932, 8125934 and 87 more]; PDPK1 [PMID 1374684, 1381348, 1652056, 2466336, 2833705, 7543144 and 154 more]; PIK3CA [PMID 1652056, 7982920, 8052307, 9029085, 9307042, 9593664 and 35 more].
SRC changes the state of PRKCA [PMID 1334462, 1708307, 2196173, 8125934, 8316840, 8319594 and 26 more]; PRKCB [PMID 1334462, 1708307, 2196173, 8125934, 8316840, 8319594 and 20 more]; PRKCD [PMID 1334462, 1708307, 2196173, 7499357, 7935392, 8125934 and 103 more]; PRKCE [PMID 1334462, 1708307, 2196173, 7737351, 8125934, 8316840 and 25 more]; PRKCG [PMID 1708307, 8125934, 8316840, 8319594, 8903320, 9115251 and 16 more]; PRKCH [PMID 1708307, 8125934, 8316840, 8319594, 8903320, 9115251 and 14 more]; PRKCQ [PMID 1334462, 1708307, 2196173, 3919143, 8125934, 8316840 and 27 more]; PRRT2 [PMID 1708307, 8125934, 8316840, 8903320, 9115251, 9398617 and 15 more]; RAC1 [PMID 1374684, 1381348, 1652056, 2466336, 2833705, 7479768 and 323 more]; RASGRP1 [PMID 1334462, 1708307, 2196173, 8125934, 8316840, 8903320 and 21 more]; RASGRP2 [PMID 1334462, 1708307, 2196173, 8125934, 8316840, 8903320 and 21 more]; RRAS [PMID 1708307, 7997267, 8125934, 8316840, 8903320, 9032297 and 29 more]; SGK1 [PMID 1652056, 7982920, 8052307, 9029085, 9307042, 9593664 and 25 more]; SOS1 [PMID 1374684, 1381348, 1652056, 2466336, 2833705, 7543144 and 167 more]; TRPC3 [PMID 1334462, 1708307, 2196173, 8125934, 8316840, 8903320 and 19 more]; VAV2 [PMID 1374684, 1381348, 1652056, 2466336, 2833705, 7543144 and 164 more]; WASF1 [PMID 1374684, 1381348, 1652056, 2466336, 2833705, 7543144 and 152 more].
SYK changes the state of ARFGAP1 [PMID 1319997, 1708307, 2558572, 3144974, 8125934, 8316840 and 21 more]; CALM1, CALM2, CALM3 [PMID 1319997, 1708307, 2558572, 3144974, 8125934, 8316840 and 23 more]; CHN2 [PMID 1319997, 1708307, 2558572, 3144974, 8125934, 8316840 and 21 more]; HRAS [PMID 1319997, 1379346, 1708307, 2558572, 3144974, 7637786 and 51 more]; KRAS [PMID 1319997, 1708307, 2558572, 3144974, 8125934, 8316840 and 27 more]; NFATC2 [PMID 1319997, 1708307, 2558572, 3144974, 8125934, 8316840 and 21 more]; NRAS [PMID 1319997, 1379346, 1708307, 2558572, 3144974, 8125934 and 31 more]; PRKCA [PMID 1319997, 1374290, 1376928, 1599430, 1705565, 1708307 and 48 more]; PRKCB [PMID 1319997, 1374290, 1376928, 1599430, 1705565, 1708307 and 39 more]; PRKCD [PMID 1319997, 1374290, 1376928, 1599430, 1705565, 1708307 and 38 more]; PRKCE [PMID 1319997, 1374290, 1376928, 1599430, 1705565, 1708307 and 38 more]; PRKCG [PMID 1319997, 1374290, 1376928, 1599430, 1705565, 1708307 and 35 more]; PRKCH [PMID 1319997, 1374290, 1376928, 1599430, 1705565, 1708307 and 32 more]; PRKCQ [PMID 1319997, 1374290, 1376928, 1599430, 1705565, 1708307 and 38 more]; PRRT2 [PMID 1319997, 1708307, 2558572, 3144974, 8125934, 8316840 and 22 more]; RASGRP1 [PMID 1319997, 1374290, 1376928, 1599430, 1705565, 1708307 and 40 more]; RASGRP2 [PMID 1319997, 1374290, 1376928, 1599430, 1705565, 1708307 and 34 more]; RRAS [PMID 1319997, 1708307, 2558572, 3144974, 8125934, 8316840 and 29 more]; TRPC3 [PMID 1319997, 1374290, 1376928, 1599430, 1705565, 1708307 and 36 more].
TRPC3 changes the state of PRKCA [PMID 1309948, 1883394, 2457808, 2844759, 5961668, 6218823 and 82 more]; PRKCB [PMID 1309948, 1883394, 2457808, 2844759, 5961668, 6218823 and 76 more]; PRKCG [PMID 1883394, 8125934, 9296496, 9846481, 10677043, 11287959 and 12 more].
VAV1 changes the state of ABI1 [PMID 1372019, 1374684, 1381348, 1652056, 2466336, 2833705 and 168 more]; ABI2, WASF1 [PMID 1372019, 1374684, 1381348, 1652056, 2466336, 2833705 and 156 more]; ADAP1 [PMID 1652056, 7982920, 8052307, 9029085, 9307042, 9593664 and 24 more]; AKT1 [PMID 1372019, 1374684, 1381348, 1652056, 2466336, 2833705 and 188 more]; AKT2 [PMID 1372019, 1374684, 1381348, 1652056, 2466336, 2833705 and 154 more]; AKT3 [PMID 1372019, 1374684, 1381348, 1652056, 2466336, 2833705 and 149 more]; APC, ARHGEF4 [PMID 1652056, 7982920, 8052307, 9029085, 9307042, 9593664 and 24 more]; ARAP3 [PMID 1652056, 7982920, 8052307, 9029085, 9307042, 9593664 and 24 more]; ARF6 [PMID 1652056, 7982920, 8052307, 9029085, 9307042, 9593664 and 27 more]; ARFGAP1 [PMID 1708307, 8125934, 8316840, 8903320, 9115251, 9388229 and 14 more]; BRK1, CYFIP2, NCKAP1, WASF2 [PMID 1372019, 1374684, 1381348, 1652056, 2466336, 2833705 and 164 more]; BTK [PMID 1372019, 1374684, 1381348, 1652056, 2466336, 2833705 and 161 more]; CALM1, CALM2, CALM3 [PMID 1708307, 8125934, 8316840, 8903320, 9115251, 9398617 and 16 more]; CHN2 [PMID 1708307, 8125934, 8316840, 8903320, 9115251, 9398617 and 14 more]; CYTH1 [PMID 1652056, 7982920, 8052307, 9029085, 9072969, 9307042 and 25 more]; CYTH2 [PMID 1652056, 7982920, 8052307, 9029085, 9072969, 9307042 and 27 more]; CYTH3 [PMID 1652056, 7982920, 8052307, 9029085, 9072969, 9307042 and 28 more]; DOK1 [PMID 1652056, 7982920, 8052307, 9029085, 9307042, 9593664 and 25 more]; EPS8 [PMID 1652056, 7982920, 8052307, 9029085, 9307042, 9593664 and 29 more]; GAB1 [PMID 1372019, 1374684, 1381348, 1652056, 2466336, 2833705 and 152 more]; GSN [PMID 1652056, 7982920, 8052307, 8744948, 9029085, 9307042 and 24 more]; HRAS [PMID 1371879, 1377053, 1379346, 1549362, 1569084, 1652056 and 202 more]; ITK [PMID 1652056, 7518558, 7982920, 8052307, 8629002, 8630736 and 29 more]; KRAS [PMID 1371879, 1377053, 1569084, 1708307, 1721591, 1898771 and 117 more]; MTOR [PMID 1652056, 7982920, 8052307, 9029085, 9307042, 9593664 and 27 more]; NFATC2 [PMID 1708307, 8125934, 8316840, 8903320, 9115251, 9398617 and 14 more]; NRAS [PMID 1371879, 1377053, 1379346, 1569084, 1708307, 1721591 and 125 more]; PDPK1 [PMID 1372019, 1374684, 1381348, 1652056, 2466336, 2833705 and 151 more]; PIK3CA [PMID 1375946, 1381348, 1652056, 1718989, 7499247, 7513258 and 55 more]; PRKCA [PMID 1374290, 1376928, 1599430, 1705565, 1708307, 2011584 and 47 more].
VAV1 changes the state of PRKCB [PMID 1374290, 1376928, 1599430, 1705565, 1708307, 2011584 and 38 more]; PRKCD [PMID 1374290, 1376928, 1599430, 1705565, 1708307, 2011584 and 47 more]; PRKCE [PMID 1374290, 1376928, 1599430, 1705565, 1708307, 2011584 and 38 more]; PRKCG [PMID 1374290, 1376928, 1599430, 1705565, 1708307, 2011584 and 28 more]; PRKCH [PMID 1374290, 1376928, 1599430, 1705565, 1708307, 2011584 and 25 more]; PRKCQ [PMID 1374290, 1376928, 1599430, 1705565, 1708307, 2011584 and 40 more]; PRRT2 [PMID 1708307, 8125934, 8316840, 8903320, 9115251, 9398617 and 15 more]; RAC1 [PMID 1372019, 1374684, 1381348, 1652056, 2466336, 2833705 and 385 more]; RASGRP1 [PMID 1374290, 1376928, 1599430, 1705565, 1708307, 2011584 and 41 more]; RASGRP2 [PMID 1374290, 1376928, 1599430, 1705565, 1708307, 2011584 and 35 more]; RRAS [PMID 1708307, 8125934, 8316840, 8903320, 9115251, 9228027 and 22 more]; SGK1 [PMID 1652056, 7982920, 8052307, 9029085, 9307042, 9593664 and 25 more]; SOS1 [PMID 1372019, 1374684, 1381348, 1652056, 2466336, 2833705 and 158 more]; TRPC3 [PMID 1374290, 1376928, 1599430, 1705565, 1708307, 2011584 and 36 more]; VAV2 [PMID 1372019, 1374684, 1381348, 1652056, 2466336, 2833705 and 152 more].
YES1 changes the state of ARFGAP1 [PMID 1708307, 8125934, 8316840, 8903320, 9115251, 9388229 and 14 more]; CALM1, CALM2, CALM3 [PMID 1708307, 8125934, 8316840, 8903320, 9115251, 9398617 and 16 more]; CHN2 [PMID 1708307, 8125934, 8316840, 8903320, 9115251, 9398617 and 14 more]; HRAS [PMID 1379346, 1708307, 7637786, 7684828, 7828890, 8125934 and 44 more]; KRAS [PMID 1708307, 8125934, 8316840, 8903320, 9115251, 9398617 and 18 more]; NFATC2 [PMID 1708307, 8125934, 8316840, 8903320, 9115251, 9398617 and 14 more]; NRAS [PMID 1379346, 1708307, 8125934, 8316840, 8903320, 9115251 and 24 more]; PRKCA [PMID 1334462, 1708307, 2196173, 8125934, 8316840, 8319594 and 26 more]; PRKCB [PMID 1334462, 1708307, 2196173, 8125934, 8316840, 8319594 and 20 more]; PRKCD [PMID 1334462, 1708307, 2196173, 7499357, 7935392, 8125934 and 35 more]; PRKCE [PMID 1334462, 1708307, 2196173, 7737351, 8125934, 8316840 and 25 more]; PRKCG [PMID 1708307, 8125934, 8316840, 8319594, 8903320, 9115251 and 16 more]; PRKCH [PMID 1708307, 8125934, 8316840, 8319594, 8903320, 9115251 and 14 more]; PRKCQ [PMID 1334462, 1708307, 2196173, 3919143, 8125934, 8316840 and 27 more]; PRRT2 [PMID 1708307, 8125934, 8316840, 8903320, 9115251, 9398617 and 15 more]; RASGRP1 [PMID 1334462, 1708307, 2196173, 8125934, 8316840, 8903320 and 21 more]; RASGRP2 [PMID 1334462, 1708307, 2196173, 8125934, 8316840, 8903320 and 21 more]; RRAS [PMID 1708307, 7997267, 8125934, 8316840, 8903320, 9032297 and 26 more]; TRPC3 [PMID 1334462, 1708307, 2196173, 8125934, 8316840, 8903320 and 19 more].
ZAP70 changes the state of ARFGAP1 [PMID 1708307, 8125934, 8316840, 8903320, 9115251, 9388229 and 14 more]; CALM1, CALM2, CALM3 [PMID 1708307, 1883394, 8125934, 8316840, 8903320, 9115251 and 31 more]; CHN2 [PMID 1708307, 8125934, 8316840, 8903320, 9115251, 9398617 and 14 more]; HRAS [PMID 1379346, 1708307, 7637786, 7684828, 7828890, 8125934 and 44 more]; KRAS [PMID 1708307, 8125934, 8316840, 8903320, 9115251, 9398617 and 16 more]; NFATC2 [PMID 1708307, 1883394, 8125934, 8316840, 8903320, 9115251 and 32 more]; NRAS [PMID 1379346, 1708307, 8125934, 8316840, 8903320, 9115251 and 24 more]; PRKCA [PMID 1708307, 1883394, 8125934, 8316840, 8319594, 8486706 and 37 more]; PRKCB [PMID 1708307, 1883394, 8125934, 8316840, 8319594, 8903320 and 33 more]; PRKCD [PMID 1708307, 1883394, 7935392, 8125934, 8316840, 8319594 and 37 more]; PRKCE [PMID 1708307, 7737351, 8125934, 8316840, 8319594, 8486706 and 20 more]; PRKCG [PMID 1708307, 1883394, 8125934, 8316840, 8319594, 8903320 and 31 more]; PRKCH [PMID 1708307, 8125934, 8316840, 8319594, 8903320, 9115251 and 14 more]; PRKCQ [PMID 1708307, 3919143, 8125934, 8316840, 8319594, 8903320 and 20 more]; PRRT2 [PMID 1708307, 1883394, 8125934, 8316840, 8903320, 9115251 and 30 more]; RASGRP1 [PMID 1708307, 8125934, 8316840, 8903320, 9115251, 9398617 and 15 more]; RASGRP2 [PMID 1708307, 1883394, 8125934, 8316840, 8903320, 9115251 and 30 more]; RRAS [PMID 1708307, 8125934, 8316840, 8903320, 9115251, 9228027 and 22 more]; TRPC3 [PMID 1708307, 8125934, 8316840, 8903320, 9115251, 9398617 and 14 more].
Each of FGR, GNAI2, LYN, MTG1 controls phosphorylation of ELMO1 [PMID 18662984].
HCK controls phosphorylation of ELMO1 [PMID 15592455, 15952790, 18662984, 24928514, 25332238, 26205662].
PDPK1 controls phosphorylation of AKT1 [PMID 7637810, 8524413, 8617294, 8978681, 9065430, 9094314 and 1399 more].
Each of PPP2CA, PPP2R1A controls phosphorylation of CXCR2 [PMID 11278485].
DNM1 controls transport of ARRB1, CXCL8 [PMID 8702597, 9726994, 10196223, 10347185, 10623425, 12411301 and 3 more]; ARRB2 [PMID 8702597, 9726994, 10085139, 10196223, 10347185, 10623425 and 8 more]; CXCR2 [PMID 8702597, 9726994, 10196223, 10623425, 12411301, 12626541 and 2 more].
Each of MTG1, RAB5A controls transport of ARRB1, ARRB2, CXCL8 [PMID 8702597, 9726994, 10196223, 10347185, 10623425, 12411301 and 3 more]; CXCR2 [PMID 8702597, 9726994, 10196223, 10623425, 12411301, 12626541 and 2 more].
PDPK1 controls transport of AKT1 [PMID 8524413, 8617294, 8978681, 9065430, 9094314, 9108028 and 28 more].
RAB7A controls transport of CXCL8, CXCR2 [PMID 12411301].
Each of BLK, CBL, FGR, FYN, GRAP2, HCK, ITK, KIRREL1, LAT, LCK, LCP2, NPHS1, NPHS2, PDGFB, PDGFRB, SRC, VAV1, YES1, ZAP70 controls production of 1D-myo-inositol 1,4,5-trisphosphate [PMID 1708307, 8125934, 8316840, 8903320, 9115251, 9398617 and 13 more].
Each of BLNK, BTK, LYN, SYK controls production of 1D-myo-inositol 1,4,5-trisphosphate [PMID 1319997, 1708307, 2558572, 3144974, 8125934, 8316840 and 20 more].
Each of PLCB1, PLCB2, PLCB3 controls production of 1D-myo-inositol 1,4,5-trisphosphate [PMID 1319997, 1328213, 1708307, 2558572, 3144974, 7683662 and 35 more].
PLCG1 controls production of 1D-myo-inositol 1,4,5-trisphosphate [PMID 1319997, 1708307, 2558572, 3144974, 7486687, 8050374 and 34 more].
PLCG2 controls production of 1D-myo-inositol 1,4,5-trisphosphate [PMID 1319997, 1708307, 2558572, 3144974, 8125934, 8316840 and 28 more].
Found in complexes with one another: FGR, GNAI2, MTG1.
Found in complexes with one another: GNAI2, HCK, MTG1.
Found in complexes with one another: GNAI2, LYN, MTG1.
Found in complexes with one another: DNM1, MTG1.
Found in complexes with one another: GNA14, MTG1.
Found in complexes with one another: GNA15, MTG1.
Found in complexes with one another: MTG1, RAB11A.
Found in complexes with one another: MTG1, RAB5A.
Found in complexes with one another: MTG1, RAB7A.
Found in complexes with one another: CBL, GNB1, GNG2, PIK3CG, PIK3R6 [PMID 7972043, 9238069, 10358071, 10518015, 14681455, 15782186 and 6 more].
Found in complexes with one another: GNA14, GNB1, GNG2.
Found in complexes with one another: GNA15, GNB1, GNG2.
Found in complexes with one another: GNAI2, GNB1, GNG2 [PMID 16172123].
Found in complexes with one another: ARRB1, CXCL8, CXCR2 [PMID 14734786, 15561601].
Found in complexes with one another: ARRB2, CXCL8, CXCR2.
Found in complexes with one another: CXCL8, CXCR2, VASP [PMID 21876773].
Found in complexes with one another: DOCK2, ELMO1 [PMID 12134158].
Found in complexes with one another: PPP2CA, PPP2R1A [PMID 10681496, 11588171, 12370081, 12506124, 15761952, 18782753].


Pathway: IL8- and CXCR2-mediated signaling events